MNXR185523: reaction in the MetaNetX namespace

Reaction: CPD-20917 (MNXM1091407) + RH (MNXM730255) = CPD-20918 (MNXM744325)
Not balanced or not checked.
Compounds:
- CPD-20917 (MNXM1091407; seedM:cpd36523), C62H87CoN13O14P*, charge -1, SMILES [*].CC1=C(C)C=C2C(=C1)N=CN2[C@H]1O[C@H](CO)[C@@H](OP(=O)([O-])O[C@H](C)CNC(=O)CC[C@@]2(C)C3=C(C)C4=[N+]5C(=CC6=C(CCC(N)=O)[C@](C)(CC(N)=O)C7=C(C)C8=[N+]9[C@@](C)([C@@H]([C@@H]2CC(N)=O)N3[Co-2]59N67)[C@@](C)(CC(N)=O)[C@@H]8CCC(N)=O)C(C)(C)[C@@H]4CCC(N)=O)[C@H]1O
- RH (MNXM730255; seedM:cpd11855), *, charge 0, SMILES [*]
- CPD-20918 (MNXM744325; seedM:cpd36940), C62H87CoN13O14P*2, charge -1, SMILES [*].[*].CC1=C(C)C=C2C(=C1)N=CN2[C@H]1O[C@H](CO)[C@@H](OP(=O)([O-])O[C@H](C)CNC(=O)CC[C@@]2(C)C3=C(C)C4=[N+]5C(=CC6=C(CCC(N)=O)[C@](C)(CC(N)=O)C7=C(C)C8=[N+]9[C@@](C)([C@@H]([C@@H]2CC(N)=O)N3[Co-2]59N67)[C@@](C)(CC(N)=O)[C@@H]8CCC(N)=O)C(C)(C)[C@@H]4CCC(N)=O)[C@H]1O

The same reaction in each source database:
- ModelSEED rxn44082: RH + CPD-20917 = CPD-20918
